TAAR5-mediated olfactory signaling via G-alpha-olf ("olfactory", activating adenylate cyclase) following activation by trimethylamine (Human).
Organism: Homo sapiens
Type: Gene Ontology causal activity model
Gene products: ADCY3, GNAL, TAAR5

Activities in causal order:
1. trimethylamine receptor activity, enabled by TAAR5 [direct assay: PMID 23393561]
   input: GNAL [GO_REF:0000024]
   occurs in: plasma membrane (part of olfactory epithelium) [PMID 23393561]
   part of: adenylate cyclase-activating G protein-coupled receptor signaling pathway (part of sensory perception of smell) [PMID 23393561]
   small-molecule activator (+): trimethylammonium
   directly positively regulates (+) step 2 (GNAL G protein activity)
2. G protein activity, enabled by GNAL [sequence similarity: GO_REF:0000024]
   occurs in: plasma membrane (part of olfactory epithelium) [GO_REF:0000024]
   part of: adenylate cyclase-activating G protein-coupled receptor signaling pathway (part of sensory perception of smell) [GO_REF:0000024]
   directly positively regulates (+) step 3 (ADCY3 adenylate cyclase activity) [sequence similarity: GO_REF:0000024]
3. adenylate cyclase activity, enabled by ADCY3 [sequence similarity: GO_REF:0000024]
   occurs in: cytoplasmic side of plasma membrane (part of olfactory epithelium) [GO_REF:0000024]
   output: 3',5'-cyclic AMP [GO_REF:0000024]
   part of: adenylate cyclase-activating G protein-coupled receptor signaling pathway (part of sensory perception of smell) [GO_REF:0000024]